ANLN (anillin, actin binding protein)
Homo sapiens, PhosphoSitePlus regulatory sites

Protein type: Actin-binding; Motility/polarity/chemotaxis
UniProt: Q9NQW6-2

Modified sites with a known effect (2):
- Y634 phosphorylation: SEDRDLLySIDAYRS | function: intracellular localization | process: cell cycle regulation | note: anillin recruitment to the equatorial cortex at anaphase | PMID 28081137
- S635 phosphorylation: EDRDLLYsIDAYRSQ | function: intracellular localization | process: cell cycle regulation | note: anillin recruitment to the equatorial cortex at anaphase | PMID 28081137
